Pathway: L-proline biosynthesis
Organism: Neisseria meningitidis serogroup A / serotype 4A (strain DSM 15465 / Z2491)

Class: Amino-acid biosynthesis

Sub-pathway: L-glutamate 5-semialdehyde from L-glutamate
Step 1 of 2: Glutamate 5-kinase, gene proB (NMA1268), UniProt Q9JUK7, EC 2.7.2.11
  L-glutamate + ATP = L-glutamyl 5-phosphate + ADP [RHEA:14877]
  Location: Cytoplasm
  Evidence for the pathway: by sequence model
Step 2 of 2: Gamma-glutamyl phosphate reductase, gene proA (NMA1267), UniProt Q9JUK8, EC 1.2.1.41
  L-glutamate 5-semialdehyde + phosphate + NADP(+) = L-glutamyl 5-phosphate + NADPH + H(+) [RHEA:19541]
  Location: Cytoplasm
  Evidence for the pathway: by sequence model
